Organisms with evidence: Chlamydomonas reinhardtii
Source: PlantCyc 17.0

Steps:
1. chlorophyll a + H2O => H+ + chlorophyllide a + phytol (EC 3.1.1.14)
   enzyme: chlorophyllase [Arabidopsis thaliana], encoded by CLH1 (AT1G19670); evidence: PMID 10611389, 11950974. Note: The Arabidopsis thaliana CLH1 gene was expressed in E. coli and shown to encode a protein with chlorophyllase activity. This enzyme catalyzes the hydrolysis of the ester bond of both chlorophyll a and b (with a preference for chlorophyll a), producing chlorophyllide a and b, respectively, and phytol. The hydrolytic esterase activity of the enzyme appears to be very specific to chlorophylls. Although chlorophyllases have been shown in several species to be glycosylated in vivo, and their activity enhanced by divalent cations and some detergents, the Arabidopsis recombinant protein produced in E. coli was functional and required no lipids or detergents for activity. Additionally, it was shown that the protein was equally efficient at pH 6.0 and 7.5; and stable at 4 ºC but less stable at 37 ºC. Its activity was greatly reduced in the presence of 0.2% to 1.0% (v/v) Triton X-100 or in acetone above 40% (v/v). Unlike its homologue CLH2, expression of CLH1 is upregulated by jasmonate.
   enzyme: chlorophyllase [Arabidopsis thaliana], encoded by CLH2 (AT5G43860); evidence: PMID 11950974, 10611389. Note: The Arabidopsis thaliana CLH2 gene was expressed in E. coli and shown to encode a protein with chlorophyllase activity. This enzyme catalyzes the hydrolysis of the ester bond of both chlorophyll a, producing chlorophyllide a and phytol. Unlike its homologue CLH1, expression of CLH2 is not regulated by jasmonate.
2. chlorophyllide a + 2 H+ => pheophorbide a + Mg2+ (EC 4.99.1.10)
   no enzyme is linked to this step in the database
3. pheophorbide a => pyropheophorbide a
   enzyme: pheophorbide demethoxycarbonylase [Chlamydomonas reinhardtii], encoded by G-15489; evidence: PMID 16228561. Note: Pheophorbide demethoxycarbonylase (PDC) activity was originally discovered in Chlamydomonas reinhardtii based on the characterization of a mutant that lacks chlorophyll b [PMID 6454054, 11382812, 16228561]. Although to date no gene encoding the enzyme has been found the homodimeric nature and catalytic properties of PDC have been experimentally determined [PMID 11382812, 16228561]. A preliminary search for PDC activity in several land plant species was unsuccessful indicating that PDC might be specific to green algae.

Genes (3): CLH1, CLH2, G-15489

This is the pathway chlorophyll a degradation III

Identifier: PWY-7164
Pathway class: Chlorophyll a Degradation
Linked pathways: chlorophyll a -> chlorophyll a biosynthesis I
References: PMID 16228561, 16448336

Summary:
General Background Chlorophyll degradation, corresponding to the loss of green color, is an integral part of leaf senescence and fruit ripening [PMID 16113212, 15012204, 10767575, 12675736, 16669755] in land plants. In those species, chlorophyll degradation may follow one of two routes, likely depending on the physiogical context in which it occurs. In chlorophyll a degradation I, pheophorbide a is broken down to pyropheophorbide a via a two-step reaction 3.1.1.82 catalyzed by an enzyme known as phenophorbidase [PMID 16228561]. In contrast, green algae use the same initial reactions to break down chlorophyll a, but a distinct type of enzyme, called pheophorbide demethoxycarbonylase (PDC), catalyzes the breakdown of pheophorbide a [PMID 16228561]. About This Pathway One of the first step in this route of chlorophyll degradation is dephytylation, or removal of the phytol moiety of the compound. This step is catalyzed by chlorophyllases which have been described in several plants species (for review see [PMID 16448336]) and acts primarily on chlorophyll a. The second enzyme of the pathway, Mg dechelatase, remains elusive. This enzyme catalyzes the release of Mg2+ from chlorophyllide a in exchange from two protons to form pheophorbide a. Since the purification of the protein has been unsuccessful and has led to the detection of a low-molecular-weight compound rather than a protein, the removal of Mg2+ from chlorophyllide a has been postulated to be performed by a 'Mg-dechelating substance', or MCS. It is uncertain whether MCS represents an active cofactor of Mg-dechelatase. The structure of either Mg-dechelatase or MCS remains to be determined [PMID 16448336]. The final step in this pathway is catalyzed by a class of enzymes only detected in algae to date. The exact product(s) of the pheophorbide demethoxycarbonylase (PDC) enzyme have not been identified, but there is experimental evidence of PDC activity in Chlamydomonas reinhardtii [PMID 16228561].
